# PRPP biosynthesis, ribose-5P => PRPP
KEGG module M00005
Class: Pathway modules > Carbohydrate metabolism > Central carbohydrate metabolism

[Reaction steps]
1) D-Ribose 5-phosphate => 5-Phospho-alpha-D-ribose 1-diphosphate. ATP + D-Ribose 5-phosphate <=> AMP + 5-Phospho-alpha-D-ribose 1-diphosphate (R01049, EC 2.7.6.1); catalysed by ribose-phosphate pyrophosphokinase (PRPS, prsA, K00948). Genes: human PRPS1L1, PRPS1, PRPS2; budding yeast PRS4, PRS2, PRS3, PRS1, PRS5; Arabidopsis PRS2, AT2G35390, AT2G44530; E. coli prs.

[Required orthologs, block by block]
1) ribose-phosphate pyrophosphokinase (PRPS, prsA, K00948)

[Logical definition]
K00948

[Organisms with the complete set]
* 10815 genomes: Bacteria 9177, Animals 772, Archaea 433, Fungi 192, Plants 175, Protists 66
* Including Homo sapiens (human), Mus musculus (house mouse), Drosophila melanogaster (fruit fly), Caenorhabditis elegans (nematode), Saccharomyces cerevisiae (budding yeast), Arabidopsis thaliana (thale cress), Escherichia coli K-12 MG1655, Bacillus subtilis subsp. subtilis 168

[Pathways]
* Pentose phosphate pathway (map00030)
* Purine metabolism (map00230)
* Metabolic pathways (map01100)
* Carbon metabolism (map01200)
* Biosynthesis of amino acids (map01230)
